Prostaglandin receptors
Organism: Homo sapiens
Source: HGNC, mainclass

Members (9):
- PTGDR, PTGDR2, PTGER1, PTGER2, PTGER3, PTGER4, PTGFR, PTGIR, TBXA2R